ethanolamine O-sulfate
organism not stated, Comparative Toxicogenomics Database, MeSH C020619

Ethanolamine O-sulfate results in decreased activity of protein:
- ABAT (PMID 6108224)
